Possible Homo sapiens genes, matched automatically to the figure's text: STAT1, STAT4, STAT6, GATA3, TBX21, BCL6, FOXP3

Caption: T cells are differentiated into multiple T cell subtypes including Th1, Th2, T-fh, Th17 and T-reg cells. Each cellular differentiation pathway is known to be controlled by key transcription factors. Examples include TBX21, GATA3, BCL6, RORγt, and FOXP3 for Th1, Th2, T-fh, Th17, and T-reg cells, respectively. Th1 cells and Th2 cells interact with each other to balance immune responses to cancer.
Paper: BioTarget: A Computational Framework Identifying Cancer Type Specific Transcriptional Targets of Immune Response Pathways. Tham H. Hoang, et al. Sci Rep. 2019;9:9029. PMC6588588, Figure 2
Pathway figure: T cells are differentiated into multiple T cell subtypes including Th1, Th2, T-fh, Th17 and T-reg cells
